EC 1.1.1.92: oxaloglycolate reductase (decarboxylating)

Reaction catalysed:
- (R)-glycerate + CO2 + NAD(+) = 2-hydroxy-3-oxosuccinate + NADH + 2 H(+)
- (R)-glycerate + CO2 + NADP(+) = 2-hydroxy-3-oxosuccinate + NADPH + 2 H(+)
Comments:
- Also reduces hydroxypyruvate to D-glycerate and glyoxylate to glycolate.
Class: Oxidoreductases (EC 1.-.-.-) > Acting on the CH-OH group of donors (EC 1.1.-.-) > With NAD(+) or NADP(+) as acceptor (EC 1.1.1.-)
Rhea reactions: (R)-glycerate + CO2 + NAD(+) = 2-hydroxy-3-oxosuccinate + NADH + 2 H(+) (RHEA:13153); (R)-glycerate + CO2 + NADP(+) = 2-hydroxy-3-oxosuccinate + NADPH + 2 H(+) (RHEA:13157)
